Organism: Burkholderia ambifaria (strain ATCC BAA-244 / DSM 16087 / CCUG 44356 / LMG 19182 / AMMD) (Burkholderia cepacia (strain AMMD))

Member: D-alanine--D-alanine ligase, gene ddl (Bamb_0465), UniProt Q0BIJ9, EC 6.3.2.4
  2 D-alanine + ATP = D-alanyl-D-alanine + ADP + phosphate + H(+) [RHEA:11224]
  Cofactors: Mg(2+), Mn(2+)
  Location: Cytoplasm
  Function: Cell wall formation.
  Evidence for the pathway: by sequence model
Member: Phospho-N-acetylmuramoyl-pentapeptide-transferase, gene mraY (Bamb_0460), UniProt Q0BIK4, EC 2.7.8.13
  UDP-N-acetyl-alpha-D-muramoyl-L-alanyl-gamma-D-glutamyl-meso-2,6-diaminopimeloyl-D-alanyl-D-alanine + di-trans,octa-cis-undecaprenyl phosphate = di-trans,octa-cis-undecaprenyl diphospho-N-acetyl-alpha-D-muramoyl-L-alanyl-D-glutamyl-meso-2,6-diaminopimeloyl-D-alanyl-D-alanine + UMP [RHEA:28386]
  Cofactors: Mg(2+)
  Location: Cell inner membrane; Multi-pass membrane protein
  Function: Catalyzes the initial step of the lipid cycle reactions in the biosynthesis of the cell wall peptidoglycan: transfers peptidoglycan precursor phospho-MurNAc-pentapeptide from UDP-MurNAc-pentapeptide onto the lipid carrier undecaprenyl phosphate, yielding undecaprenyl-pyrophosphoryl-MurNAc-pentapeptide, known as lipid I.
  Evidence for the pathway: by sequence model
Member: Biosynthetic peptidoglycan transglycosylase, gene mtgA (Bamb_0515), UniProt Q0BIE9, EC 2.4.99.28
  [GlcNAc-(1->4)-Mur2Ac(oyl-L-Ala-gamma-D-Glu-L-Lys-D-Ala-D-Ala)](n)-di-trans,octa-cis-undecaprenyl diphosphate + beta-D-GlcNAc-(1->4)-Mur2Ac(oyl-L-Ala-gamma-D-Glu-L-Lys-D-Ala-D-Ala)-di-trans,octa-cis-undecaprenyl diphosphate = [GlcNAc-(1->4)-Mur2Ac(oyl-L-Ala-gamma-D-Glu-L-Lys-D-Ala-D-Ala)](n+1)-di-trans,octa-cis-undecaprenyl diphosphate + di-trans,octa-cis-undecaprenyl diphosphate + H(+) [RHEA:23708]
  Location: Cell inner membrane; Single-pass membrane protein
  Evidence for the pathway: by sequence model
Member: UDP-N-acetylenolpyruvoylglucosamine reductase, gene murB (Bamb_2602), UniProt Q0BCG5, EC 1.3.1.98
  UDP-N-acetyl-alpha-D-muramate + NADP(+) = UDP-N-acetyl-3-O-(1-carboxyvinyl)-alpha-D-glucosamine + NADPH + H(+) [RHEA:12248]
  Cofactors: FAD
  Location: Cytoplasm
  Function: Cell wall formation.
  Evidence for the pathway: by sequence model
Member: UDP-N-acetylmuramate--L-alanine ligase, gene murC (Bamb_0464), UniProt Q0BIK0, EC 6.3.2.8
  UDP-N-acetyl-alpha-D-muramate + L-alanine + ATP = UDP-N-acetyl-alpha-D-muramoyl-L-alanine + ADP + phosphate + H(+) [RHEA:23372]
  Location: Cytoplasm
  Function: Cell wall formation.
  Evidence for the pathway: by sequence model
Member: UDP-N-acetylmuramoylalanine--D-glutamate ligase, gene murD (Bamb_0461), UniProt Q0BIK3, EC 6.3.2.9
  UDP-N-acetyl-alpha-D-muramoyl-L-alanine + D-glutamate + ATP = UDP-N-acetyl-alpha-D-muramoyl-L-alanyl-D-glutamate + ADP + phosphate + H(+) [RHEA:16429]
  Location: Cytoplasm
  Function: Cell wall formation. Catalyzes the addition of glutamate to the nucleotide precursor UDP-N-acetylmuramoyl-L-alanine (UMA).
  Evidence for the pathway: by sequence model
Member: UDP-N-acetylglucosamine--N-acetylmuramyl-(pentapeptide) pyrophosphoryl-undecaprenol N-acetylglucosamine transferase, gene murG (Bamb_0463), UniProt Q0BIK1, EC 2.4.1.227
  di-trans,octa-cis-undecaprenyl diphospho-N-acetyl-alpha-D-muramoyl-L-alanyl-D-glutamyl-meso-2,6-diaminopimeloyl-D-alanyl-D-alanine + UDP-N-acetyl-alpha-D-glucosamine = di-trans,octa-cis-undecaprenyl diphospho-[N-acetyl-alpha-D-glucosaminyl-(1->4)]-N-acetyl-alpha-D-muramoyl-L-alanyl-D-glutamyl-meso-2,6-diaminopimeloyl-D-alanyl-D-alanine + UDP + H(+) [RHEA:31227]
  Location: Cell inner membrane; Peripheral membrane protein; Cytoplasmic side
  Function: Cell wall formation. Catalyzes the transfer of a GlcNAc subunit on undecaprenyl-pyrophosphoryl-MurNAc-pentapeptide (lipid intermediate I) to form undecaprenyl-pyrophosphoryl-MurNAc-(pentapeptide)GlcNAc (lipid intermediate II).
  Evidence for the pathway: by sequence model

Pathway: peptidoglycan biosynthesis (cell wall biogenesis) in Burkholderia ambifaria (strain ATCC BAA-244 / DSM 16087 / CCUG 44356 / LMG 19182 / AMMD) (Burkholderia cepacia (strain AMMD)).
